BioModels MODEL1006230044: Ueda2001_typeBtrichothecenes

Publication: PMID 11403560

This a model from the article:
Critical study of and improvements in chromatographic methods for the analysis of type B trichothecenes.
Mateo JJ, Llorens A, Mateo R, Jimenez M. J Chromatogr A 2001 May 18;918(1):99-112 11403460 ,
Abstract:
Various analytical methods used in the analysis of type B trichothecenes (deoxynivalenol, nivalenol, 3- and 15-acetyldeoxynivalenol) in cereals were compared and optimised in this work. These methods use either GC-electron-capture detection (ECD) of trimethylsilyl, trifluoroacetyl and heptafluorobutyryl derivatives or HPLC with UV or photodiode array detection of analytes. A new HPLC procedure using fluorescence detection prior derivatisation with coumarin-3-carbonyl chloride has been also tested. Five extraction solvents and two solid-phase extraction cartridges (silica, Florisil) plus a especial clean-up column (MycoSep 225) were compared in order to obtain the best recovery of the mycotoxins with minimal presence of coextractives in the chromatograms. The chosen extraction solvent was a mixture of acetonitrile-water (84:16, v/v). The MycoSep 225 column was chosen as the best alternative for clean-up of grain samples. For GC-ECD analysis, derivatisation of analytes with heptafluorobutyric anhydride prior the final determination was chosen as the most suitable procedure. HPLC-photodiode array (at 221 nm) analysis was more suitable for determination of type B trichothecenes than HPLC of the fluorescent coumarin-3-carbonyl derivatives. Recoveries obtained in spiked corn, rice and wheat are reported. The utility of the proposed methodology was assayed in cereal cultures of various Fusarium strains.
This model was taken from the CellML repository and automatically converted to SBML.
The original model was: Mateo JJ, Llorens A, Mateo R, Jimenez M. (2001) - version=1.0
The original CellML model was created by:
Catherine Lloyd
The University of Auckland


Rules and equations
- d(Per_m)/dt = C1 + S1 * ((CC_n / A1)^a + B1) / (1 + (PT_n / R1)^r + (CC_n / A1)^a + B1) - (D1 * Per_m / (L1 + Per_m) + D0 * Per_m)
- d(Per_c)/dt = S2 * Per_m + V2 * PT_c - (V1 * Per_c * Tim_c + D2 * Dbt_c * Per_c / (L2 + Per_c) + D0 * Per_c)
- d(Tim_m)/dt = C2 + S3 * ((CC_n / A2)^a + B2) / (1 + (PT_n / R2)^r + (CC_n / A2)^a + B2) - (D3 * Tim_m / (L3 + Tim_m) + D0 * Tim_m)
- d(Tim_c)/dt = S4 * Tim_m + V2 * PT_c - (V1 * Per_c * Tim_c + D4 * Tim_c / (L4 + Tim_c) + D0 * Tim_c)
- d(PT_c)/dt = V1 * Per_c * Tim_c + T2 * PT_n / (K2 + PT_n) - (V2 * PT_c + T1 * PT_c / (K1 + PT_c) + D5 * PT_c / (L5 + PT_c) + D0 * PT_c)
- d(PT_n)/dt = T1 * PT_c / (K1 + PT_c) - (T2 * PT_n / (K2 + PT_n) + D6 * PT_n / (L6 + PT_n) + D0 * PT_n)
- d(Clk_m)/dt = C3 + S5 * ((PT_n / A3)^a + B3) / (1 + (CC_n / R3)^r + (PT_n / A3)^a + B3) - (D7 * Clk_m / (L7 + Clk_m) + D0 * Clk_m)
- d(Clk_c)/dt = S6 * Clk_m + V4 * CC_c - (V3 * Clk_c * Cyc_c + D8 * Clk_c / (L8 + Clk_c) + D0 * Clk_c)
- d(CC_c)/dt = V3 * Clk_c * Cyc_c + T4 * CC_n / (K4 + CC_n) - (V4 * CC_c + T3 * CC_c / (K3 + CC_c) + D9 * CC_c / (L9 + CC_c) + D0 * CC_c)
- d(CC_n)/dt = T3 * CC_c / (K3 + CC_c) - (T4 * CC_n / (K4 + CC_n) + D10 * CC_n / (L10 + CC_n) + D0 * CC_n)

Parameters
Per_m = 0.5; B1 = 0; C1 = 0; S1 = 1.45; D1 = 0.94; L1 = 0.3; R1 = 1.02; A1 = 0.45; Per_c = 0.6; S2 = 0.48; D2 = 0.44; L2 = 0.2
Dbt_c = 1; Tim_m = 0.7; B2 = 0; C2 = 0; S3 = 1.45; D3 = 0.94; L3 = 0.3; R2 = 1.02; A2 = 0.45; Tim_c = 0.8; S4 = 0.48; D4 = 0.44
L4 = 0.2; PT_c = 0.9; D5 = 0.44; L5 = 0.2; PT_n = 1; D6 = 0.29; L6 = 0.2; Clk_m = 0.1; B3 = 0.6; C3 = 0; S5 = 1.63; D7 = 0.54
L7 = 0.13; R3 = 0.89; A3 = 0.8; Clk_c = 0.2; S6 = 0.47; D8 = 0.6; L8 = 0.2; Cyc_c = 1; CC_c = 0.3; D9 = 0.6; L9 = 0.2; CC_n = 0.4
D10 = 0.3; L10 = 0.2; K1 = 2; K2 = 2; K3 = 2; K4 = 2; V1 = 1.45; V2 = 1.45; V3 = 1.63; V4 = 1.63; T1 = 1.73; T2 = 0.72
T3 = 1.63; T4 = 0.52; a = 1; r = 4; D0 = 0.012